Tryptophan metabolic pathways
Antioxidants, Redox Signaling, and Pathophysiology in Schizophrenia: An Integrative View. Jeffrey K. Yao, et al. Antioxid Redox Signal. 2011 Oct 1;15(7):2011-2035. PMC3159108, FIG. 11

Tryptophan metabolic pathways. The bolded arrow indicates that pathway may be upregulated in first-episode neuroleptic-naïve patients with SZ. 1, tryptophan hydroxylase; 2, aromatic L-amino acid decarboxylase; 3, serotonin N-acetyltransferase; 4, 5-hydroxyindole-O-methyltransferase; 5, serotonin N-methyltransferase; 6, monoamine oxidase and aldehyde dehydrogenase; 7, monoamine oxidase; 8, alcohol dehydrogenase; 9, tryptophan 2,3-dioxygenase; 10, formamidase; 11, kynurenine 3-monooxygenase; 12, kynurenine transaminase; 13, kynureninase; 14, 3-hydroxyanthranilate oxigenase. Reprinted with permission from Yao et al. ().
